methylarsine oxide
Mus musculus, Comparative Toxicogenomics Database, MeSH C080197

Methylarsine oxide results in increased expression of mRNA:
- AB124611, Abca5, Abcg2, Abhd2, Abr, Acbd5, Aco2, Actn4, Adam3, Adgre1, Adgrg6, Agmo, Akap11, Akap12, Akap9, Akr1b7, Alox15, Ankfy1, Aplp2, App, Aqp9, Arfip2, Atp10b, Atp11a, Atp11c, Atp13a2, Atp1a1, Atp2a3, Atp5f1e, Atp6v0d2, B2m, B3galt6, Birc6, Bltp1, Bltp2, Braf, Bsg, Btg2, Calm1, Cap1, Ccdc186, Ccdc88c, Ccnd1, Cd37, Cd68, Cd74, Cd84, Celsr1, Cep83os, Chd9, Ciita, Clcn5, Clic1, Clstn1, Cltc, Cobll1, Copa, Copg2, Cotl1, Cox8a, Cpa3, Crisp1, Cst3, Ctnnd1, Cxcr5, Cyb5r2, Cyfip2, Dag1, Ddx17, Ddx3x, Defb42, Dixdc1, Dmxl1, Dnaaf9, Dpp6, Dsp, Dync1h1, Dync2h1, Eea1, Eef1a1, Ehhadh, Eif2ak3, Eif3c, Eif4a2, Ephx2, Esyt1, Etv3, F5, Fads2, Fat1, Fgd2, Flna, Flnb, Fn1, Fxyd4, Fyco1, Gabarap, Glb1l2, Golgb1, Guk1, H2-DMb2, H2-Eb1, H2-Ob, H2-T11-ps, Heatr5b, Hectd1, Hepacam2, Hk3, Hmgcl, Hp1bp3, Hpgd, Hps4, Huwe1, Icam2, Iqgap1, Iqgap2, Irs2, Isoc1, Itga4, Itgav, Itgb2, Itpr2, Ivns1abp, Jak1, Kdm5c, Kidins220, Kif1b, Kif5c, Lama5, Lamc1, Ldha, Lgals3bp, Lrba, Lrrc74a, Lrrc8b, Ly6e, Lyz2, Malt1, Man2c1, Mbnl2, Med12, Mef2a, Mgll, Mmp12, Mpeg1, Ms4a1, Muc20, Myh9, Myo1b, Myof (PMID 36209798)
- Nbn, Nckap1, Neb, Nfkb1, Niban1, Nucb1, Nucb2, Numa1, Nup98, Pacs1, Padi4, Pank4, Pgap1, Pgrmc1, Piezo1, Pik3c2a, Pja2, Plac8, Plec, Pls3, Prg4, Prkar1a, Prpf4b, Prpf8, Prr15, Ptges, Ptgs2, Ptprc, Pttg1ip, Rab39a, Rad50, Ranbp2, Rapgef6, Rasgrf1, Rcsd1, Recql, Rhoa, Rilp, Rnf13, Rnf2, Rpl32, Rplp1, Rpn2, Rragd, Sash3, Scai, Sec16a, Selplg, Serinc3, Serpina1f, Serpinb9, Setx, Sf3b1, Sh2b3, Shmt2, Sla, Slc38a2, Slc39a8, Slc7a2, Slco2a1, Smg1, Snn, Snora70, Sorl1, Spag9, Sptan1, Sptbn2, Stau1, Strn4, Sympk, Syne2, Tada2b, Tagln2, Tbc1d9, Tcn2, Tiam1, Tiparp, Tln1, Tnfaip3, Tob2, Trip11, Trpm7, Tsc22d1, Ttc39b, Txnip, Ube3c, Ubr2, Ubr3, Vps13b, Vps13d, Vps8, Wars1, Wdfy3, Wdr81, Zfp36l2, Zfp445, Zfp729a, Zswim8 (PMID 36209798)

Methylarsine oxide results in decreased expression of mRNA:
- Abca13, Acnat1, Acta1, Acyp1, Afap1, Agpat5, Ahi1, Ankrd11, Anp32b, Apol6, Apold1, Arglu1, Arpp21, Aspm, Astn1, Atmin, Atp5mc3, Basp1, Bdnf, Bex2, Bpifb3, Brd2, Brd3, C2cd2, Camk2n1, Casp6, Ccar1, Ccdc136, Ccdc148, Ccdc191, Cdk11b, Ceacam10, Cep55, Chd5, Ckap2l, Clca1, Cln6, Col4a4, Cox20, Cox4i1, Cpb1, Cplx4, Crisp2, Csmd3, Cxxc4, Cyp2d11, Cyp2e1, Cyp4a29, Dab1, Defb2, Defb28, Dnajb14, Dnm3os, Dsg1a, Ears2, Eef1b2, Efna5, Egr1, Eif5b, Fam133b, Fgf10, Fhl4, Frg1, Fxr1, Gad2, Garem2, Gas6, Ggct, Glis1, Gng11, Gnl1, Gpr176, Gpx3, H2bl1, Hapstr1, Hcrtr2, Hdgf, Hells, Hes1, Hexim1, Hfm1, Hnrnph1, Hoxb4, Hspb9, Htr4, Icam5, Igfbp5, Ilf2, Insyn2a, Jun, Junb, Jund, Kcnq1ot1, Kntc1, Lamtor4, Lef1, Lmx1a, Lrrc69, Lrrtm2, Ltf, Luc7l3, Lyrm7os, Lyve1, Malat1, Med12l, Meg3, Mir196a-1, Mphosph8, Mrpl19, Mrps28, Ncam1, Ndufb10, Ndufb7, Neat1, Nfib, Nkain2, Nkain4, Nr2f2, Nr5a2, Nrp2, Nucks1, Nxph3, Odf1, Or5p61, Osbp2, Pabpn1, Pard3b, Pax5, Pcdh10, Pcgf2, Pcnx4, Pdia3, Pdia6, Pdzd8, Pebp1, Pias1, Pigr, Pla2g4c, Plppr4, Prom2, Ptprn2, Ptprr, Rbm25, Rbms3, Rcc1, Rcn1, Rcn3, Rnf17, Rnf38, Robo2 (PMID 36209798)
- Rpl13a, Rpl27a, Rpl39, Rpl41, Rps14, Rps19, Rps20, Rps21, Rps29, Rps8, Rsrp1, Rtf1, Safb, Sat1, Sema3a, Semp2l1, Sgo2a, Slc22a3, Slc25a27, Slc39a12, Slc50a1, Sltm, Slx, Smap1, Snrnp70, Sord, Sostdc1, Spag17, Spata24, Spem2, Spink5, Spint2, Spint3, Srek1, Sub1, Syce2, Sycp1-ps1, Tango2, Tcea2, Terf2ip, Tet2, Thoc2l, Tmc5, Tmprss11d, Tnrc6a, Tph2, Tppp2, Trim12c, Trpm3, Tsbp1, Tspo, Tssk6, Ttn, Tubb3, Uba5, Ube2k, Uevld, Ufd1, Ugt3a2, Upf2, Upf3b, Wfdc10, Wfdc15b, Wfdc16, Zc3h13, Zcrb1, Zdbf2, Zfp36, Zfp707, Zfp947, Zmat4 (PMID 36209798)

Methylarsine oxide affects the expression of mRNA:
- Ddx5, Fos, Hk1, Macf1, Mcl1, Sparc, Srsf11, Tmsb4x (PMID 36209798)

Methylarsine oxide results in decreased expression of protein:
- Akt1 (PMID 15276423)

Methylarsine oxide affects the localization of protein:
- Slc2a4 (PMID 15276423)

Interactions in context:
- methylarsine oxide inhibits the reaction [INS1 protein results in increased uptake of Glucose] (PMID 15276423)
- NFE2L2 mRNA affects the susceptibility to methylarsine oxide (PMID 23000044)
